HLA-DOA: pathway-derived functional interactions
Reactome functional interaction network. Organism: Homo sapiens.

- HLA-DOA is acted on by [catalysis] LCK.
- HLA-DOA is acted on by [expression control] CEBPA.
- HLA-DOA is functionally linked, without direction, to [same complex, shared input] CD247, CD3D, CD3E, CD3G, HLA-DPA1, HLA-DPB1, HLA-DQA1, HLA-DQA2, HLA-DQB1, HLA-DQB2, HLA-DRA, HLA-DRB1, HLA-DRB3, HLA-DRB4, HLA-DRB5.
- HLA-DOA is functionally linked, without direction, to [same complex] HLA-DMA, HLA-DMB, HLA-DOB.
- HLA-DOA is functionally linked, without direction, to [shared input] CD74, ZAP70.